Text mining of the figure suggests these Caenorhabditis elegans genes: daf-22, daf-28, daf-7, daf-1, daf-4, daf-2, daf-5, daf-3, daf-16, daf-9, daf-12

Caption: The decision to enter dauer begins with environmental components and proceeds through two parallel pathways before converging onto a lipid hormone signalling pathway. Mutating the encoding genes of this pathway may lead to either constitutive dauer formation (daf-c, dauer formation constitutive) or an inability to form dauers (daf-d, dauer formation defective). Lines ending with arrows indicate increased activity of the downstream component. Lines ending with bars indicate suppression or downregulation of the downstream component.
Paper: Phenotypic plasticity and remodeling in the stress-induced C. elegans dauer. Rebecca J. Androwski, et al. Wiley Interdiscip Rev Dev Biol. ;6(5):10.1002/wdev.278. PMC5626018, F3
Pathway figure: Phenotypic plasticity and remodeling in the stress-induced dauer
